Pathway: L-lysine biosynthesis via DAP pathway
Organism: Burkholderia pseudomallei (strain 668)

Class: Amino-acid biosynthesis

Sub-pathway: (S)-tetrahydrodipicolinate from L-aspartate
Step 4 of 4: 4-hydroxy-tetrahydrodipicolinate reductase, gene dapB (BURPS668_3418), UniProt A3NDK8, EC 1.17.1.8
  (S)-2,3,4,5-tetrahydrodipicolinate + NAD(+) + H2O = (2S,4S)-4-hydroxy-2,3,4,5-tetrahydrodipicolinate + NADH + H(+) [RHEA:35323]
  (S)-2,3,4,5-tetrahydrodipicolinate + NADP(+) + H2O = (2S,4S)-4-hydroxy-2,3,4,5-tetrahydrodipicolinate + NADPH + H(+) [RHEA:35331]
  Location: Cytoplasm
  Evidence for the pathway: by sequence model

Sub-pathway: LL-2,6-diaminopimelate from (S)-tetrahydrodipicolinate (succinylase route)
Step 1 of 3: 2,3,4,5-tetrahydropyridine-2,6-dicarboxylate N-succinyltransferase, gene dapD (BURPS668_2449), UniProt A3NAW0, EC 2.3.1.117
  (S)-2,3,4,5-tetrahydrodipicolinate + succinyl-CoA + H2O = (S)-2-succinylamino-6-oxoheptanedioate + CoA [RHEA:17325]
  Location: Cytoplasm
  Evidence for the pathway: by sequence model
Step 3 of 3: Succinyl-diaminopimelate desuccinylase, gene dapE (BURPS668_2451), UniProt A3NAW2, EC 3.5.1.18
  N-succinyl-(2S,6S)-2,6-diaminopimelate + H2O = (2S,6S)-2,6-diaminopimelate + succinate [RHEA:22608]
  Cofactors: Zn(2+), Co(2+)
  Function: Catalyzes the hydrolysis of N-succinyl-L,L-diaminopimelic acid (SDAP), forming succinate and LL-2,6-diaminopimelate (DAP), an intermediate involved in the bacterial biosynthesis of lysine and meso-diaminopimelic acid, an essential component of bacterial cell walls.
  Evidence for the pathway: by sequence model

Sub-pathway: DL-2,6-diaminopimelate from LL-2,6-diaminopimelate
Step 1 of 1: Diaminopimelate epimerase, gene dapF (BURPS668_0197), UniProt A3N4H9, EC 5.1.1.7
  (2S,6S)-2,6-diaminopimelate = meso-2,6-diaminopimelate [RHEA:15393]
  Location: Cytoplasm
  Evidence for the pathway: by sequence model
